Glycogenosis, Type VII. Tarui Disease (SMP0000531, PW000507)

Organism: Homo sapiens
Category: Metabolite Pathway / Disease

Reactions and transport:
1. α-D-Glucose <=> β-D-Glucose; enzyme: Aldose 1-epimerase (GALM); EC 5.1.3.3; in Cytosol
2. Adenosine triphosphate + β-D-Glucose => Adenosine diphosphate + β-D-Glucose 6-phosphate; enzyme: Hexokinase-2 (HK2); EC 2.7.1.1; in Cytosol
3. β-D-Glucose 6-phosphate <=> Fructose 6-phosphate; enzyme: Glucose-6-phosphate isomerase (GPI); EC 5.3.1.9; in Cytosol
4. Fructose 6-phosphate <=> Glucose 6-phosphate; enzyme: Glucose-6-phosphate isomerase (GPI); EC 5.3.1.9; in Cytosol
5. Adenosine triphosphate + Fructose 6-phosphate => Adenosine diphosphate + Fructose 1,6-bisphosphate; enzyme: 6-phosphofructokinase, muscle type (PFKM); EC 2.7.1.11; in Cytosol
6. Fructose 1,6-bisphosphate => Dihydroxyacetone phosphate + D-Glyceraldehyde 3-phosphate; enzyme: Fructose-bisphosphate aldolase A (ALDOA); EC 4.1.2.13; in Cytosol
7. NAD + Phosphoric acid + D-Glyceraldehyde 3-phosphate <=> NADH + Glyceric acid 1,3-biphosphate; enzyme: Glyceraldehyde-3-phosphate dehydrogenase (GAPDH); in Cytosol
8. Glyceric acid 1,3-biphosphate <=> 2,3-Diphosphoglyceric acid; enzyme: Bisphosphoglycerate mutase (BPGM); in Cytosol
9. 2,3-Diphosphoglyceric acid + Water <=> Phosphate + 3-Phosphoglyceric acid; enzyme: Phosphoglycerate mutase 1 (PGAM1); in Cytosol
10. 3-Phosphoglyceric acid <=> 2-Phospho-D-glyceric acid; enzyme: Phosphoglycerate mutase 2 (PGAM2); in Cytosol
11. 2-Phospho-D-glyceric acid <=> Phosphoenolpyruvic acid + Water; enzyme: Alpha-enolase (ENO1); EC 4.2.1.11; in Cytosol
12. 2,3-Diphosphoglyceric acid + Water <=> Phosphate + 3-Phosphoglyceric acid; enzyme: Bisphosphoglycerate mutase (BPGM); in Cytosol
13. Adenosine diphosphate + Glyceric acid 1,3-biphosphate => Adenosine triphosphate + 3-Phosphoglyceric acid; enzyme: Phosphoglycerate kinase 1 (PGK1); EC 2.7.2.3; in Cytosol
14. Dihydroxyacetone phosphate <=> D-Glyceraldehyde 3-phosphate; in Cytosol
15. Glucose 1-phosphate + Water => Phosphate + D-Glucose; enzyme: Glucose-6-phosphatase (G6PC1); EC 3.1.3.9; in Cytosol
16. Transport: D-Glucose [Cytosol] => D-Glucose; transporter: Solute carrier family 2, facilitated glucose transporter member 2 (SLC2A2) in Cell Membrane
17. Adenosine triphosphate + D-Glucose => Glucose 6-phosphate + Adenosine diphosphate; enzyme: Hexokinase-2 (HK2); EC 2.7.1.1; in Cytosol
18. Adenosine triphosphate + Pyruvic acid <=> Adenosine diphosphate + Phosphoenolpyruvic acid; enzyme: Pyruvate kinase PKLR (PKLR); EC 2.7.1.40; in Cytosol
19. Adenosine triphosphate + α-D-Glucose => Glucose 6-phosphate + Adenosine diphosphate; enzyme: Hexokinase-2 (HK2); EC 2.7.1.1; in Cytosol

Linked pathways:
Thiamine Metabolism (SMP0000076) via D-Glyceraldehyde 3-phosphate, Phosphoenolpyruvic acid; Pentose Phosphate Pathway (SMP0000031) via Glucose 1-phosphate, D-Glyceraldehyde 3-phosphate; Glycerolipid Metabolism (SMP0000039) via D-Glyceraldehyde 3-phosphate, 3-Phosphoglyceric acid; Galactose Metabolism (SMP0000043) via D-Glucose, D-Glyceraldehyde 3-phosphate; Starch and Sucrose Metabolism (SMP0000058) via Glucose 1-phosphate; Fructose and Mannose Degradation (SMP0000064) via D-Glyceraldehyde 3-phosphate, Fructose 6-phosphate; Pyruvate Metabolism (SMP0000060) via Pyruvic acid; Tyrosine Metabolism (SMP0000006) via Pyruvic acid; Nucleotide Sugars Metabolism (SMP0000010) via Glucose 1-phosphate; Pantothenate and CoA Biosynthesis (SMP0000027) via Pyruvic acid

Proteins:
Phosphoglycerate mutase 2 (PGAM2, P15259); Phosphoglycerate mutase 1 (PGAM1, P18669); Bisphosphoglycerate mutase (BPGM, P07738); Glucose-6-phosphatase (G6PC1, P35575); Hexokinase-2 (HK2, P52789); Glucose-6-phosphate isomerase (GPI, P06744); Phosphoglycerate kinase 1 (PGK1, P00558); Glyceraldehyde-3-phosphate dehydrogenase (GAPDH, P04406); Aldose 1-epimerase (GALM, Q96C23); 6-phosphofructokinase, muscle type (PFKM, P08237); Pyruvate kinase isozymes R/L (PKLR, P30613); Solute carrier family 2, facilitated glucose transporter member 2 (SLC2A2, P11168); Fructose-bisphosphate aldolase A (ALDOA, P04075); Alpha-enolase (ENO1, P06733)

Metabolites:
2,3-Diphosphoglyceric acid; 2-Phospho-D-glyceric acid; 3-Phosphoglyceric acid; Adenosine diphosphate; Adenosine triphosphate; D-Glucose; D-Glyceraldehyde 3-phosphate; Dihydroxyacetone phosphate; Fructose 1,6-bisphosphate; Fructose 6-phosphate; Glucose 1-phosphate; Glucose 6-phosphate; Glyceric acid 1,3-biphosphate; NAD; NADH; Phosphate; Phosphoenolpyruvic acid; Phosphoric acid; Pyruvic acid; Water; α-D-Glucose; β-D-Glucose; β-D-Glucose 6-phosphate

Summary:
Glycogen storage disease, Type VII, also called GSD VII and Tarui Disease, is an inborn error of metabolism (IEM) and metabolic disorder caused by a defective 6-phosphofructokinase. 6-phosphofructokinase catalyzes the conversion of fructose 6-phosphate into fructose 1,6-bisphosphate which is the substrate of fructose-bisphosphate aldolase A. This disorder is characterized by a large accumulation of fructose 6-phosphate. Symptoms of the disorder include anemia, increased muscle glycogen content and myotonia. Currently, the major treatment for Glycogen storage disease, Type VII is associated with diet management.

References:
PMID 18421897, PMID 3399500, PMID 14702039, PMID 16641997, PMID 23185017, PMID 8250948, PMID 8786021